RHEA:19337: hyponitrite reductase

Enzyme classification: EC 1.7.1.5, hyponitrite reductase
Equation: 2 hydroxylamine + 2 NAD(+) = hyponitrous acid + 2 NADH + 2 H(+)
Left side:
- 2 x hydroxylamine: CHEBI:15429; formula H3NO, charge 0; SMILES NO
- 2 x NAD(+) [NAD(1−)]: CHEBI:57540; formula C21H26N7O14P2, charge -1; SMILES NC(=O)c1ccc[n+]([C@@H]2O[C@H](COP(=O)([O-])OP(=O)([O-])OC[C@H]3O[C@@H](n4cnc5c(N)ncnc54)[C@H](O)[C@@H]3O)[C@@H](O)[C@H]2O)c1
Right side:
- hyponitrous acid: CHEBI:14428; formula H2N2O2, charge 0; SMILES ON=NO
- 2 x NADH [NADH(2−)]: CHEBI:57945; formula C21H27N7O14P2, charge -2; SMILES NC(=O)C1=CN([C@@H]2O[C@H](COP(=O)([O-])OP(=O)([O-])OC[C@H]3O[C@@H](n4cnc5c(N)ncnc54)[C@H](O)[C@@H]3O)[C@@H](O)[C@H]2O)C=CC1
- 2 x H(+) [hydron]: CHEBI:15378; formula H, charge 1; SMILES [H+]
Reaction SMILES (left to right): NO.NO.NC(=O)C1=CC=C[N+]([C@@H]2O[C@H](COP(=O)([O-])OP(=O)([O-])OC[C@H]3O[C@@H](N4C=NC5=C4N=CN=C5N)[C@H](O)[C@@H]3O)[C@@H](O)[C@H]2O)=C1.NC(=O)C1=CC=C[N+]([C@@H]2O[C@H](COP(=O)([O-])OP(=O)([O-])OC[C@H]3O[C@@H](N4C=NC5=C4N=CN=C5N)[C@H](O)[C@@H]3O)[C@@H](O)[C@H]2O)=C1>>ON=NO.NC(=O)C1=CN([C@@H]2O[C@H](COP(=O)([O-])OP(=O)([O-])OC[C@H]3O[C@@H](N4C=NC5=C4N=CN=C5N)[C@H](O)[C@@H]3O)[C@@H](O)[C@H]2O)C=CC1.NC(=O)C1=CN([C@@H]2O[C@H](COP(=O)([O-])OP(=O)([O-])OC[C@H]3O[C@@H](N4C=NC5=C4N=CN=C5N)[C@H](O)[C@@H]3O)[C@@H](O)[C@H]2O)C=CC1.[H+].[H+]
Status: approved, chemically balanced.
Gene Ontology function: GO:0047999 hyponitrite reductase (NADH) activity
Cross-references: MetaCyc HYPONITRITE-REDUCTASE-RXN; KEGG R00023
Comment: Published in: Medina, A. and Nicholas, D.J.D. Hyponitrite reductase in Neurospora. Nature 179 (1957) 533–534.
